7-cyano-7-deazaguanine biosynthesis in Actinobacillus pleuropneumoniae serotype 5b (strain L20)

Class: Purine metabolism

Member: 7-cyano-7-deazaguanine synthase, gene queC (APL_1097), UniProt A3N1A3, EC 6.3.4.20
  7-carboxy-7-carbaguanine + NH4(+) + 2 ATP => 7-cyano-7-carbaguanine + 2 AMP + 2 diphosphate + 2 H(+) [RHEA:27982]
  7-carboxy-7-carbaguanine + ATP + H(+) => 7-carboxyadenylyl-7-carbaguanine + diphosphate [RHEA:85175]
  7-carboxyadenylyl-7-carbaguanine + NH4(+) => 7-amido-7-carbaguanine + AMP + 2 H(+) [RHEA:85179]
  7-amido-7-carbaguanine + ATP => 7-iminomethyladenylyl-7-carbaguanine + diphosphate [RHEA:85183]
  7-iminomethyladenylyl-7-carbaguanine => 7-cyano-7-carbaguanine + AMP + H(+) [RHEA:85187]
  Cofactors: Zn(2+)
  Evidence for the pathway: by sequence model
